Organism: Homo sapiens
Category: Drug Action

## Compounds and other labels in the diagram
Nickel; Sulfate

Pathway: Nickel sulfate Drug Metabolism Action Pathway (PW146776)